electron transfer flavoprotein beta-subunit (etfB, PA2952)

Organism: Pseudomonas aeruginosa PAO1
Location: Outer Membrane Vesicle
General function: generation of precursor metabolites and energy
Specific function: electron carrier activity

Gene Ontology
Function: electron carrier activity
Process: generation of precursor metabolites and energy